Receptor: CLEC10A
Organism: Homo sapiens
Protein name: C-type lectin domain family 10 member A

Ligands in cell-cell communication lists:
1. CLEC3A (C-type lectin domain family 3 member A): listed by CellTalkDB, LIANA consensus, LRdb, NicheNet v2, OmniPath ligrecextra, Ramilowski 2015, iTALK; putative; PMID 32196115